Caption: (A) Physiological flow induces eNOS signaling and induces reorganization and polarization of the EC. A mechanosensor and calcium transporter called Piezo1 was shown to be activated by flow. High intracellular Ca+ levels induce coupling of eNOS but also activate Calpain, an enzyme important for actin cytoskeleton reorganization (Li et al., ). High Calcium levels also activate non canonical Wnt pathway (PCP) promoting polarization of the cell; (B) Primary Cilia is important for flow sensing in ECs. The cilium is essential for accumulation of intracellular Calcium that promote NO production by eNOS and reduces inflammation (Goetz et al., ). Both processes reduce atherosclerosis in aortic endothelium (Dinsmore and Reiter, ).
Paper: “Decoding” Angiogenesis: New Facets Controlling Endothelial Cell Behavior. Raj Sewduth, et al. Front Physiol. 2016;7:306. PMC4954849, Figure 3
Pathway figure: Physiological flow induces eNOS signaling and induces reorganization and polarization of the EC
